OptFlux repository model iCyn731: Transport, extracellular
Organism: an organism that the file does not name
1 reaction and 2 genes.
The model file names no subsystems; reactions are grouped by the subsystem or pathway that their identifiers have in BiGG, VMH, KEGG or MetaCyc, so a group may be only a fragment of its pathway.

1. ammonium transport via diffusion (NH4t)
   NH3 [periplasm] <=> NH3 [cytosol]
   Genes: Cyan7425_0782 or Cyan7425_1058